Acrylamide
Bos taurus, Comparative Toxicogenomics Database, MeSH D020106

Acrylamide results in decreased expression of mRNA:
- ACAN, COL2A1 (PMID 16876394)

Acrylamide results in decreased expression of protein:
- MMP2, TIMP1 (PMID 16876394)

Acrylamide results in increased activity of protein:
- CASP3 (PMID 16876394)

Interactions in context:
- Acrylamide inhibits the reaction [VIM protein binds to VIM protein] (PMID 16876394)
